ARO3 (SGD:S000002442)
GO-CAM causal activity model. Organism: Saccharomyces cerevisiae S288C.

Annotated activities:
- ARO3 has 3-deoxy-7-phosphoheptulonate synthase activity [direct assay: PMID 2880280]
- ARO3 acts in chorismate biosynthetic process [author statement supported by traceable reference: PMID 1943992]
Other statements:
- ARO3 (located in cytoplasm) [high throughput direct assay: PMID 14562095]
- ARO3 (located in mitochondrion) [high throughput direct assay: PMID 16823961]
- ARO3 (located in nucleus) [high throughput direct assay: PMID 14562095]